GABARAPL1: pathway-derived functional interactions
Reactome functional interaction network. Organism: Homo sapiens.

GABARAPL1 is acted on by [activation] BECN1, CHMP2A, CHMP2B, CHMP3, CHMP4A, CHMP4B, CHMP4C, CHMP6, CHMP7, PIK3C3, PIK3R4, UVRAG.
GABARAPL1 is acted on by [catalysis] ATG4B.
GABARAPL1 is functionally linked, without direction, to [shared input] ATG7.